4-(5-benzo(1,3)dioxol-5-yl-4-pyridin-2-yl-1H-imidazol-2-yl)benzamide (part 79 of 119)
Homo sapiens, Comparative Toxicogenomics Database, MeSH C459179

- [NOG protein co-treated with mercuric bromide co-treated with dorsomorphin co-treated with 4-(5-benzo(1,3)dioxol-5-yl-4-pyridin-2-yl-1H-imidazol-2-yl)benzamide] results in decreased expression of ZBTB24 mRNA (PMID 27188386)
- [NOG protein co-treated with mercuric bromide co-treated with dorsomorphin co-treated with 4-(5-benzo(1,3)dioxol-5-yl-4-pyridin-2-yl-1H-imidazol-2-yl)benzamide] results in decreased expression of ZEB2 mRNA (PMID 27188386)
- [NOG protein co-treated with mercuric bromide co-treated with dorsomorphin co-treated with 4-(5-benzo(1,3)dioxol-5-yl-4-pyridin-2-yl-1H-imidazol-2-yl)benzamide] results in decreased expression of ZIC5 mRNA (PMID 27188386)
- [NOG protein co-treated with mercuric bromide co-treated with dorsomorphin co-treated with 4-(5-benzo(1,3)dioxol-5-yl-4-pyridin-2-yl-1H-imidazol-2-yl)benzamide] results in decreased expression of ZNF207 mRNA (PMID 27188386)
- [NOG protein co-treated with mercuric bromide co-treated with dorsomorphin co-treated with 4-(5-benzo(1,3)dioxol-5-yl-4-pyridin-2-yl-1H-imidazol-2-yl)benzamide] results in decreased expression of ZNF287 mRNA (PMID 27188386)
- [NOG protein co-treated with mercuric bromide co-treated with dorsomorphin co-treated with 4-(5-benzo(1,3)dioxol-5-yl-4-pyridin-2-yl-1H-imidazol-2-yl)benzamide] results in decreased expression of ZNF385B mRNA (PMID 27188386)
- [NOG protein co-treated with mercuric bromide co-treated with dorsomorphin co-treated with 4-(5-benzo(1,3)dioxol-5-yl-4-pyridin-2-yl-1H-imidazol-2-yl)benzamide] results in decreased expression of ZNF385D mRNA (PMID 27188386)
- [NOG protein co-treated with mercuric bromide co-treated with dorsomorphin co-treated with 4-(5-benzo(1,3)dioxol-5-yl-4-pyridin-2-yl-1H-imidazol-2-yl)benzamide] results in decreased expression of ZNF436-AS1 mRNA (PMID 27188386)
- [NOG protein co-treated with mercuric bromide co-treated with dorsomorphin co-treated with 4-(5-benzo(1,3)dioxol-5-yl-4-pyridin-2-yl-1H-imidazol-2-yl)benzamide] results in decreased expression of ZNF493 mRNA (PMID 27188386)
- [NOG protein co-treated with mercuric bromide co-treated with dorsomorphin co-treated with 4-(5-benzo(1,3)dioxol-5-yl-4-pyridin-2-yl-1H-imidazol-2-yl)benzamide] results in decreased expression of ZNF503-AS2 mRNA (PMID 27188386)
- [NOG protein co-treated with mercuric bromide co-treated with dorsomorphin co-treated with 4-(5-benzo(1,3)dioxol-5-yl-4-pyridin-2-yl-1H-imidazol-2-yl)benzamide] results in decreased expression of ZNF521 mRNA (PMID 27188386)
- [NOG protein co-treated with mercuric bromide co-treated with dorsomorphin co-treated with 4-(5-benzo(1,3)dioxol-5-yl-4-pyridin-2-yl-1H-imidazol-2-yl)benzamide] results in decreased expression of ZNF529 mRNA (PMID 27188386)
- [NOG protein co-treated with mercuric bromide co-treated with dorsomorphin co-treated with 4-(5-benzo(1,3)dioxol-5-yl-4-pyridin-2-yl-1H-imidazol-2-yl)benzamide] results in decreased expression of ZNF674-AS1 mRNA (PMID 27188386)
- [NOG protein co-treated with mercuric bromide co-treated with dorsomorphin co-treated with 4-(5-benzo(1,3)dioxol-5-yl-4-pyridin-2-yl-1H-imidazol-2-yl)benzamide] results in decreased expression of ZNF717 mRNA (PMID 27188386)
- [NOG protein co-treated with mercuric bromide co-treated with dorsomorphin co-treated with 4-(5-benzo(1,3)dioxol-5-yl-4-pyridin-2-yl-1H-imidazol-2-yl)benzamide] results in increased expression of NOL3 mRNA (PMID 27188386)
- [NOG protein co-treated with mercuric bromide co-treated with dorsomorphin co-treated with 4-(5-benzo(1,3)dioxol-5-yl-4-pyridin-2-yl-1H-imidazol-2-yl)benzamide] results in increased expression of NPNT mRNA (PMID 27188386)
- [NOG protein co-treated with mercuric bromide co-treated with dorsomorphin co-treated with 4-(5-benzo(1,3)dioxol-5-yl-4-pyridin-2-yl-1H-imidazol-2-yl)benzamide] results in increased expression of NPPB mRNA (PMID 27188386)
- [NOG protein co-treated with mercuric bromide co-treated with dorsomorphin co-treated with 4-(5-benzo(1,3)dioxol-5-yl-4-pyridin-2-yl-1H-imidazol-2-yl)benzamide] results in increased expression of NPY mRNA (PMID 27188386)
- [NOG protein co-treated with mercuric bromide co-treated with dorsomorphin co-treated with 4-(5-benzo(1,3)dioxol-5-yl-4-pyridin-2-yl-1H-imidazol-2-yl)benzamide] results in increased expression of NQO1 mRNA (PMID 27188386)
- [NOG protein co-treated with mercuric bromide co-treated with dorsomorphin co-treated with 4-(5-benzo(1,3)dioxol-5-yl-4-pyridin-2-yl-1H-imidazol-2-yl)benzamide] results in increased expression of NR3C1 mRNA (PMID 27188386)
- [NOG protein co-treated with mercuric bromide co-treated with dorsomorphin co-treated with 4-(5-benzo(1,3)dioxol-5-yl-4-pyridin-2-yl-1H-imidazol-2-yl)benzamide] results in increased expression of NRK mRNA (PMID 27188386)
- [NOG protein co-treated with mercuric bromide co-treated with dorsomorphin co-treated with 4-(5-benzo(1,3)dioxol-5-yl-4-pyridin-2-yl-1H-imidazol-2-yl)benzamide] results in increased expression of NRP1 mRNA (PMID 27188386)
- [NOG protein co-treated with mercuric bromide co-treated with dorsomorphin co-treated with 4-(5-benzo(1,3)dioxol-5-yl-4-pyridin-2-yl-1H-imidazol-2-yl)benzamide] results in increased expression of NT5E mRNA (PMID 27188386)
- [NOG protein co-treated with mercuric bromide co-treated with dorsomorphin co-treated with 4-(5-benzo(1,3)dioxol-5-yl-4-pyridin-2-yl-1H-imidazol-2-yl)benzamide] results in increased expression of NTS mRNA (PMID 27188386)
- [NOG protein co-treated with mercuric bromide co-treated with dorsomorphin co-treated with 4-(5-benzo(1,3)dioxol-5-yl-4-pyridin-2-yl-1H-imidazol-2-yl)benzamide] results in increased expression of NXPE3 mRNA (PMID 27188386)
- [NOG protein co-treated with mercuric bromide co-treated with dorsomorphin co-treated with 4-(5-benzo(1,3)dioxol-5-yl-4-pyridin-2-yl-1H-imidazol-2-yl)benzamide] results in increased expression of OLFML1 mRNA (PMID 27188386)
- [NOG protein co-treated with mercuric bromide co-treated with dorsomorphin co-treated with 4-(5-benzo(1,3)dioxol-5-yl-4-pyridin-2-yl-1H-imidazol-2-yl)benzamide] results in increased expression of ONECUT2 mRNA (PMID 27188386)
- [NOG protein co-treated with mercuric bromide co-treated with dorsomorphin co-treated with 4-(5-benzo(1,3)dioxol-5-yl-4-pyridin-2-yl-1H-imidazol-2-yl)benzamide] results in increased expression of OSBPL3 mRNA (PMID 27188386)
- [NOG protein co-treated with mercuric bromide co-treated with dorsomorphin co-treated with 4-(5-benzo(1,3)dioxol-5-yl-4-pyridin-2-yl-1H-imidazol-2-yl)benzamide] results in increased expression of OVOL1 mRNA (PMID 27188386)
- [NOG protein co-treated with mercuric bromide co-treated with dorsomorphin co-treated with 4-(5-benzo(1,3)dioxol-5-yl-4-pyridin-2-yl-1H-imidazol-2-yl)benzamide] results in increased expression of OVOL2 mRNA (PMID 27188386)
- [NOG protein co-treated with mercuric bromide co-treated with dorsomorphin co-treated with 4-(5-benzo(1,3)dioxol-5-yl-4-pyridin-2-yl-1H-imidazol-2-yl)benzamide] results in increased expression of PAK6 mRNA (PMID 27188386)
- [NOG protein co-treated with mercuric bromide co-treated with dorsomorphin co-treated with 4-(5-benzo(1,3)dioxol-5-yl-4-pyridin-2-yl-1H-imidazol-2-yl)benzamide] results in increased expression of PALLD mRNA (PMID 27188386)
- [NOG protein co-treated with mercuric bromide co-treated with dorsomorphin co-treated with 4-(5-benzo(1,3)dioxol-5-yl-4-pyridin-2-yl-1H-imidazol-2-yl)benzamide] results in increased expression of PAPPA mRNA (PMID 27188386)
- [NOG protein co-treated with mercuric bromide co-treated with dorsomorphin co-treated with 4-(5-benzo(1,3)dioxol-5-yl-4-pyridin-2-yl-1H-imidazol-2-yl)benzamide] results in increased expression of PATJ mRNA (PMID 27188386)
- [NOG protein co-treated with mercuric bromide co-treated with dorsomorphin co-treated with 4-(5-benzo(1,3)dioxol-5-yl-4-pyridin-2-yl-1H-imidazol-2-yl)benzamide] results in increased expression of PAWR mRNA (PMID 27188386)
- [NOG protein co-treated with mercuric bromide co-treated with dorsomorphin co-treated with 4-(5-benzo(1,3)dioxol-5-yl-4-pyridin-2-yl-1H-imidazol-2-yl)benzamide] results in increased expression of PAX7 mRNA (PMID 27188386)
- [NOG protein co-treated with mercuric bromide co-treated with dorsomorphin co-treated with 4-(5-benzo(1,3)dioxol-5-yl-4-pyridin-2-yl-1H-imidazol-2-yl)benzamide] results in increased expression of PCDH10 mRNA (PMID 27188386)
- [NOG protein co-treated with mercuric bromide co-treated with dorsomorphin co-treated with 4-(5-benzo(1,3)dioxol-5-yl-4-pyridin-2-yl-1H-imidazol-2-yl)benzamide] results in increased expression of PCDH17 mRNA (PMID 27188386)
- [NOG protein co-treated with mercuric bromide co-treated with dorsomorphin co-treated with 4-(5-benzo(1,3)dioxol-5-yl-4-pyridin-2-yl-1H-imidazol-2-yl)benzamide] results in increased expression of PCDH20 mRNA (PMID 27188386)
- [NOG protein co-treated with mercuric bromide co-treated with dorsomorphin co-treated with 4-(5-benzo(1,3)dioxol-5-yl-4-pyridin-2-yl-1H-imidazol-2-yl)benzamide] results in increased expression of PDE3A mRNA (PMID 27188386)
- [NOG protein co-treated with mercuric bromide co-treated with dorsomorphin co-treated with 4-(5-benzo(1,3)dioxol-5-yl-4-pyridin-2-yl-1H-imidazol-2-yl)benzamide] results in increased expression of PDE4D mRNA (PMID 27188386)
- [NOG protein co-treated with mercuric bromide co-treated with dorsomorphin co-treated with 4-(5-benzo(1,3)dioxol-5-yl-4-pyridin-2-yl-1H-imidazol-2-yl)benzamide] results in increased expression of PDGFB mRNA (PMID 27188386)
- [NOG protein co-treated with mercuric bromide co-treated with dorsomorphin co-treated with 4-(5-benzo(1,3)dioxol-5-yl-4-pyridin-2-yl-1H-imidazol-2-yl)benzamide] results in increased expression of PDGFC mRNA (PMID 27188386)
- [NOG protein co-treated with mercuric bromide co-treated with dorsomorphin co-treated with 4-(5-benzo(1,3)dioxol-5-yl-4-pyridin-2-yl-1H-imidazol-2-yl)benzamide] results in increased expression of PDLIM1 mRNA (PMID 27188386)
- [NOG protein co-treated with mercuric bromide co-treated with dorsomorphin co-treated with 4-(5-benzo(1,3)dioxol-5-yl-4-pyridin-2-yl-1H-imidazol-2-yl)benzamide] results in increased expression of PDPN mRNA (PMID 27188386)
- [NOG protein co-treated with mercuric bromide co-treated with dorsomorphin co-treated with 4-(5-benzo(1,3)dioxol-5-yl-4-pyridin-2-yl-1H-imidazol-2-yl)benzamide] results in increased expression of PELO mRNA (PMID 27188386)
- [NOG protein co-treated with mercuric bromide co-treated with dorsomorphin co-treated with 4-(5-benzo(1,3)dioxol-5-yl-4-pyridin-2-yl-1H-imidazol-2-yl)benzamide] results in increased expression of PERP mRNA (PMID 27188386)
- [NOG protein co-treated with mercuric bromide co-treated with dorsomorphin co-treated with 4-(5-benzo(1,3)dioxol-5-yl-4-pyridin-2-yl-1H-imidazol-2-yl)benzamide] results in increased expression of PFKP mRNA (PMID 27188386)
- [NOG protein co-treated with mercuric bromide co-treated with dorsomorphin co-treated with 4-(5-benzo(1,3)dioxol-5-yl-4-pyridin-2-yl-1H-imidazol-2-yl)benzamide] results in increased expression of PHLDA1 mRNA (PMID 27188386)
- [NOG protein co-treated with mercuric bromide co-treated with dorsomorphin co-treated with 4-(5-benzo(1,3)dioxol-5-yl-4-pyridin-2-yl-1H-imidazol-2-yl)benzamide] results in increased expression of PHLDA2 mRNA (PMID 27188386)
- [NOG protein co-treated with mercuric bromide co-treated with dorsomorphin co-treated with 4-(5-benzo(1,3)dioxol-5-yl-4-pyridin-2-yl-1H-imidazol-2-yl)benzamide] results in increased expression of PI15 mRNA (PMID 27188386)
- [NOG protein co-treated with mercuric bromide co-treated with dorsomorphin co-treated with 4-(5-benzo(1,3)dioxol-5-yl-4-pyridin-2-yl-1H-imidazol-2-yl)benzamide] results in increased expression of PIR mRNA (PMID 27188386)
- [NOG protein co-treated with mercuric bromide co-treated with dorsomorphin co-treated with 4-(5-benzo(1,3)dioxol-5-yl-4-pyridin-2-yl-1H-imidazol-2-yl)benzamide] results in increased expression of PITX2 mRNA (PMID 27188386)
- [NOG protein co-treated with mercuric bromide co-treated with dorsomorphin co-treated with 4-(5-benzo(1,3)dioxol-5-yl-4-pyridin-2-yl-1H-imidazol-2-yl)benzamide] results in increased expression of PKD1L2 mRNA (PMID 27188386)
- [NOG protein co-treated with mercuric bromide co-treated with dorsomorphin co-treated with 4-(5-benzo(1,3)dioxol-5-yl-4-pyridin-2-yl-1H-imidazol-2-yl)benzamide] results in increased expression of PKP2 mRNA (PMID 27188386)
- [NOG protein co-treated with mercuric bromide co-treated with dorsomorphin co-treated with 4-(5-benzo(1,3)dioxol-5-yl-4-pyridin-2-yl-1H-imidazol-2-yl)benzamide] results in increased expression of PLA2G4A mRNA (PMID 27188386)
- [NOG protein co-treated with mercuric bromide co-treated with dorsomorphin co-treated with 4-(5-benzo(1,3)dioxol-5-yl-4-pyridin-2-yl-1H-imidazol-2-yl)benzamide] results in increased expression of PLCE1 mRNA (PMID 27188386)
- [NOG protein co-treated with mercuric bromide co-treated with dorsomorphin co-treated with 4-(5-benzo(1,3)dioxol-5-yl-4-pyridin-2-yl-1H-imidazol-2-yl)benzamide] results in increased expression of PLEKHA2 mRNA (PMID 27188386)
- [NOG protein co-treated with mercuric bromide co-treated with dorsomorphin co-treated with 4-(5-benzo(1,3)dioxol-5-yl-4-pyridin-2-yl-1H-imidazol-2-yl)benzamide] results in increased expression of PLK2 mRNA (PMID 27188386)
- [NOG protein co-treated with mercuric bromide co-treated with dorsomorphin co-treated with 4-(5-benzo(1,3)dioxol-5-yl-4-pyridin-2-yl-1H-imidazol-2-yl)benzamide] results in increased expression of PLOD2 mRNA (PMID 27188386)
- [NOG protein co-treated with mercuric bromide co-treated with dorsomorphin co-treated with 4-(5-benzo(1,3)dioxol-5-yl-4-pyridin-2-yl-1H-imidazol-2-yl)benzamide] results in increased expression of PLSCR1 mRNA (PMID 27188386)
- [NOG protein co-treated with mercuric bromide co-treated with dorsomorphin co-treated with 4-(5-benzo(1,3)dioxol-5-yl-4-pyridin-2-yl-1H-imidazol-2-yl)benzamide] results in increased expression of PMAIP1 mRNA (PMID 27188386)
- [NOG protein co-treated with mercuric bromide co-treated with dorsomorphin co-treated with 4-(5-benzo(1,3)dioxol-5-yl-4-pyridin-2-yl-1H-imidazol-2-yl)benzamide] results in increased expression of POLH mRNA (PMID 27188386)
- [NOG protein co-treated with mercuric bromide co-treated with dorsomorphin co-treated with 4-(5-benzo(1,3)dioxol-5-yl-4-pyridin-2-yl-1H-imidazol-2-yl)benzamide] results in increased expression of POSTN mRNA (PMID 27188386)
- [NOG protein co-treated with mercuric bromide co-treated with dorsomorphin co-treated with 4-(5-benzo(1,3)dioxol-5-yl-4-pyridin-2-yl-1H-imidazol-2-yl)benzamide] results in increased expression of PPIC mRNA (PMID 27188386)
- [NOG protein co-treated with mercuric bromide co-treated with dorsomorphin co-treated with 4-(5-benzo(1,3)dioxol-5-yl-4-pyridin-2-yl-1H-imidazol-2-yl)benzamide] results in increased expression of PPL mRNA (PMID 27188386)
- [NOG protein co-treated with mercuric bromide co-treated with dorsomorphin co-treated with 4-(5-benzo(1,3)dioxol-5-yl-4-pyridin-2-yl-1H-imidazol-2-yl)benzamide] results in increased expression of PPM1D mRNA (PMID 27188386)
- [NOG protein co-treated with mercuric bromide co-treated with dorsomorphin co-treated with 4-(5-benzo(1,3)dioxol-5-yl-4-pyridin-2-yl-1H-imidazol-2-yl)benzamide] results in increased expression of PPM1H mRNA (PMID 27188386)
- [NOG protein co-treated with mercuric bromide co-treated with dorsomorphin co-treated with 4-(5-benzo(1,3)dioxol-5-yl-4-pyridin-2-yl-1H-imidazol-2-yl)benzamide] results in increased expression of PRDM1 mRNA (PMID 27188386)
- [NOG protein co-treated with mercuric bromide co-treated with dorsomorphin co-treated with 4-(5-benzo(1,3)dioxol-5-yl-4-pyridin-2-yl-1H-imidazol-2-yl)benzamide] results in increased expression of PRDM5 mRNA (PMID 27188386)
- [NOG protein co-treated with mercuric bromide co-treated with dorsomorphin co-treated with 4-(5-benzo(1,3)dioxol-5-yl-4-pyridin-2-yl-1H-imidazol-2-yl)benzamide] results in increased expression of PRDX1 mRNA (PMID 27188386)
- [NOG protein co-treated with mercuric bromide co-treated with dorsomorphin co-treated with 4-(5-benzo(1,3)dioxol-5-yl-4-pyridin-2-yl-1H-imidazol-2-yl)benzamide] results in increased expression of PRKACA mRNA (PMID 27188386)
- [NOG protein co-treated with mercuric bromide co-treated with dorsomorphin co-treated with 4-(5-benzo(1,3)dioxol-5-yl-4-pyridin-2-yl-1H-imidazol-2-yl)benzamide] results in increased expression of PRKCH mRNA (PMID 27188386)
- [NOG protein co-treated with mercuric bromide co-treated with dorsomorphin co-treated with 4-(5-benzo(1,3)dioxol-5-yl-4-pyridin-2-yl-1H-imidazol-2-yl)benzamide] results in increased expression of PRKX mRNA (PMID 27188386)
- [NOG protein co-treated with mercuric bromide co-treated with dorsomorphin co-treated with 4-(5-benzo(1,3)dioxol-5-yl-4-pyridin-2-yl-1H-imidazol-2-yl)benzamide] results in increased expression of PRNP mRNA (PMID 27188386)
- [NOG protein co-treated with mercuric bromide co-treated with dorsomorphin co-treated with 4-(5-benzo(1,3)dioxol-5-yl-4-pyridin-2-yl-1H-imidazol-2-yl)benzamide] results in increased expression of PROSER2 mRNA (PMID 27188386)
- [NOG protein co-treated with mercuric bromide co-treated with dorsomorphin co-treated with 4-(5-benzo(1,3)dioxol-5-yl-4-pyridin-2-yl-1H-imidazol-2-yl)benzamide] results in increased expression of PRRG1 mRNA (PMID 27188386)
- [NOG protein co-treated with mercuric bromide co-treated with dorsomorphin co-treated with 4-(5-benzo(1,3)dioxol-5-yl-4-pyridin-2-yl-1H-imidazol-2-yl)benzamide] results in increased expression of PRSS12 mRNA (PMID 27188386)
- [NOG protein co-treated with mercuric bromide co-treated with dorsomorphin co-treated with 4-(5-benzo(1,3)dioxol-5-yl-4-pyridin-2-yl-1H-imidazol-2-yl)benzamide] results in increased expression of PRSS2 mRNA (PMID 27188386)
- [NOG protein co-treated with mercuric bromide co-treated with dorsomorphin co-treated with 4-(5-benzo(1,3)dioxol-5-yl-4-pyridin-2-yl-1H-imidazol-2-yl)benzamide] results in increased expression of PRSS8 mRNA (PMID 27188386)
- [NOG protein co-treated with mercuric bromide co-treated with dorsomorphin co-treated with 4-(5-benzo(1,3)dioxol-5-yl-4-pyridin-2-yl-1H-imidazol-2-yl)benzamide] results in increased expression of PTGER4 mRNA (PMID 27188386)
- [NOG protein co-treated with mercuric bromide co-treated with dorsomorphin co-treated with 4-(5-benzo(1,3)dioxol-5-yl-4-pyridin-2-yl-1H-imidazol-2-yl)benzamide] results in increased expression of PVT1 mRNA (PMID 27188386)
- [NOG protein co-treated with mercuric bromide co-treated with dorsomorphin co-treated with 4-(5-benzo(1,3)dioxol-5-yl-4-pyridin-2-yl-1H-imidazol-2-yl)benzamide] results in increased expression of PWWP2B mRNA (PMID 27188386)
- [NOG protein co-treated with mercuric bromide co-treated with dorsomorphin co-treated with 4-(5-benzo(1,3)dioxol-5-yl-4-pyridin-2-yl-1H-imidazol-2-yl)benzamide] results in increased expression of PXDC1 mRNA (PMID 27188386)
- [NOG protein co-treated with mercuric bromide co-treated with dorsomorphin co-treated with 4-(5-benzo(1,3)dioxol-5-yl-4-pyridin-2-yl-1H-imidazol-2-yl)benzamide] results in increased expression of RAB17 mRNA (PMID 27188386)
- [NOG protein co-treated with mercuric bromide co-treated with dorsomorphin co-treated with 4-(5-benzo(1,3)dioxol-5-yl-4-pyridin-2-yl-1H-imidazol-2-yl)benzamide] results in increased expression of RAB20 mRNA (PMID 27188386)
- [NOG protein co-treated with mercuric bromide co-treated with dorsomorphin co-treated with 4-(5-benzo(1,3)dioxol-5-yl-4-pyridin-2-yl-1H-imidazol-2-yl)benzamide] results in increased expression of RARB mRNA (PMID 27188386)
- [NOG protein co-treated with mercuric bromide co-treated with dorsomorphin co-treated with 4-(5-benzo(1,3)dioxol-5-yl-4-pyridin-2-yl-1H-imidazol-2-yl)benzamide] results in increased expression of RASEF mRNA (PMID 27188386)
- [NOG protein co-treated with mercuric bromide co-treated with dorsomorphin co-treated with 4-(5-benzo(1,3)dioxol-5-yl-4-pyridin-2-yl-1H-imidazol-2-yl)benzamide] results in increased expression of RASGRF2 mRNA (PMID 27188386)
- [NOG protein co-treated with mercuric bromide co-treated with dorsomorphin co-treated with 4-(5-benzo(1,3)dioxol-5-yl-4-pyridin-2-yl-1H-imidazol-2-yl)benzamide] results in increased expression of RASSF6 mRNA (PMID 27188386)
- [NOG protein co-treated with mercuric bromide co-treated with dorsomorphin co-treated with 4-(5-benzo(1,3)dioxol-5-yl-4-pyridin-2-yl-1H-imidazol-2-yl)benzamide] results in increased expression of RBM20 mRNA (PMID 27188386)
- [NOG protein co-treated with mercuric bromide co-treated with dorsomorphin co-treated with 4-(5-benzo(1,3)dioxol-5-yl-4-pyridin-2-yl-1H-imidazol-2-yl)benzamide] results in increased expression of RBM47 mRNA (PMID 27188386)
- [NOG protein co-treated with mercuric bromide co-treated with dorsomorphin co-treated with 4-(5-benzo(1,3)dioxol-5-yl-4-pyridin-2-yl-1H-imidazol-2-yl)benzamide] results in increased expression of RBMS3 mRNA (PMID 27188386)
- [NOG protein co-treated with mercuric bromide co-treated with dorsomorphin co-treated with 4-(5-benzo(1,3)dioxol-5-yl-4-pyridin-2-yl-1H-imidazol-2-yl)benzamide] results in increased expression of RELN mRNA (PMID 27188386)
- [NOG protein co-treated with mercuric bromide co-treated with dorsomorphin co-treated with 4-(5-benzo(1,3)dioxol-5-yl-4-pyridin-2-yl-1H-imidazol-2-yl)benzamide] results in increased expression of RETREG1 mRNA (PMID 27188386)
- [NOG protein co-treated with mercuric bromide co-treated with dorsomorphin co-treated with 4-(5-benzo(1,3)dioxol-5-yl-4-pyridin-2-yl-1H-imidazol-2-yl)benzamide] results in increased expression of REV3L mRNA (PMID 27188386)
- [NOG protein co-treated with mercuric bromide co-treated with dorsomorphin co-treated with 4-(5-benzo(1,3)dioxol-5-yl-4-pyridin-2-yl-1H-imidazol-2-yl)benzamide] results in increased expression of RGS5 mRNA (PMID 27188386)
- [NOG protein co-treated with mercuric bromide co-treated with dorsomorphin co-treated with 4-(5-benzo(1,3)dioxol-5-yl-4-pyridin-2-yl-1H-imidazol-2-yl)benzamide] results in increased expression of RGS7 mRNA (PMID 27188386)
- [NOG protein co-treated with mercuric bromide co-treated with dorsomorphin co-treated with 4-(5-benzo(1,3)dioxol-5-yl-4-pyridin-2-yl-1H-imidazol-2-yl)benzamide] results in increased expression of RHOB mRNA (PMID 27188386)
- [NOG protein co-treated with mercuric bromide co-treated with dorsomorphin co-treated with 4-(5-benzo(1,3)dioxol-5-yl-4-pyridin-2-yl-1H-imidazol-2-yl)benzamide] results in increased expression of RHOBTB3 mRNA (PMID 27188386)
- [NOG protein co-treated with mercuric bromide co-treated with dorsomorphin co-treated with 4-(5-benzo(1,3)dioxol-5-yl-4-pyridin-2-yl-1H-imidazol-2-yl)benzamide] results in increased expression of RIPK4 mRNA (PMID 27188386)
- [NOG protein co-treated with mercuric bromide co-treated with dorsomorphin co-treated with 4-(5-benzo(1,3)dioxol-5-yl-4-pyridin-2-yl-1H-imidazol-2-yl)benzamide] results in increased expression of RIPOR2 mRNA (PMID 27188386)
- [NOG protein co-treated with mercuric bromide co-treated with dorsomorphin co-treated with 4-(5-benzo(1,3)dioxol-5-yl-4-pyridin-2-yl-1H-imidazol-2-yl)benzamide] results in increased expression of RND3 mRNA (PMID 27188386)
- [NOG protein co-treated with mercuric bromide co-treated with dorsomorphin co-treated with 4-(5-benzo(1,3)dioxol-5-yl-4-pyridin-2-yl-1H-imidazol-2-yl)benzamide] results in increased expression of RNF144B mRNA (PMID 27188386)
- [NOG protein co-treated with mercuric bromide co-treated with dorsomorphin co-treated with 4-(5-benzo(1,3)dioxol-5-yl-4-pyridin-2-yl-1H-imidazol-2-yl)benzamide] results in increased expression of RNF217 mRNA (PMID 27188386)
- [NOG protein co-treated with mercuric bromide co-treated with dorsomorphin co-treated with 4-(5-benzo(1,3)dioxol-5-yl-4-pyridin-2-yl-1H-imidazol-2-yl)benzamide] results in increased expression of RNFT1 mRNA (PMID 27188386)
- [NOG protein co-treated with mercuric bromide co-treated with dorsomorphin co-treated with 4-(5-benzo(1,3)dioxol-5-yl-4-pyridin-2-yl-1H-imidazol-2-yl)benzamide] results in increased expression of RPRM mRNA (PMID 27188386)
- [NOG protein co-treated with mercuric bromide co-treated with dorsomorphin co-treated with 4-(5-benzo(1,3)dioxol-5-yl-4-pyridin-2-yl-1H-imidazol-2-yl)benzamide] results in increased expression of RPS27L mRNA (PMID 27188386)
- [NOG protein co-treated with mercuric bromide co-treated with dorsomorphin co-treated with 4-(5-benzo(1,3)dioxol-5-yl-4-pyridin-2-yl-1H-imidazol-2-yl)benzamide] results in increased expression of RUNX2 mRNA (PMID 27188386)
- [NOG protein co-treated with mercuric bromide co-treated with dorsomorphin co-treated with 4-(5-benzo(1,3)dioxol-5-yl-4-pyridin-2-yl-1H-imidazol-2-yl)benzamide] results in increased expression of S100A10 mRNA (PMID 27188386)
- [NOG protein co-treated with mercuric bromide co-treated with dorsomorphin co-treated with 4-(5-benzo(1,3)dioxol-5-yl-4-pyridin-2-yl-1H-imidazol-2-yl)benzamide] results in increased expression of S100A11 mRNA (PMID 27188386)
- [NOG protein co-treated with mercuric bromide co-treated with dorsomorphin co-treated with 4-(5-benzo(1,3)dioxol-5-yl-4-pyridin-2-yl-1H-imidazol-2-yl)benzamide] results in increased expression of S100A14 mRNA (PMID 27188386)
- [NOG protein co-treated with mercuric bromide co-treated with dorsomorphin co-treated with 4-(5-benzo(1,3)dioxol-5-yl-4-pyridin-2-yl-1H-imidazol-2-yl)benzamide] results in increased expression of SAMD4A mRNA (PMID 27188386)
- [NOG protein co-treated with mercuric bromide co-treated with dorsomorphin co-treated with 4-(5-benzo(1,3)dioxol-5-yl-4-pyridin-2-yl-1H-imidazol-2-yl)benzamide] results in increased expression of SAR1B mRNA (PMID 27188386)
- [NOG protein co-treated with mercuric bromide co-treated with dorsomorphin co-treated with 4-(5-benzo(1,3)dioxol-5-yl-4-pyridin-2-yl-1H-imidazol-2-yl)benzamide] results in increased expression of SAT1 mRNA (PMID 27188386)
- [NOG protein co-treated with mercuric bromide co-treated with dorsomorphin co-treated with 4-(5-benzo(1,3)dioxol-5-yl-4-pyridin-2-yl-1H-imidazol-2-yl)benzamide] results in increased expression of SBF2 mRNA (PMID 27188386)
- [NOG protein co-treated with mercuric bromide co-treated with dorsomorphin co-treated with 4-(5-benzo(1,3)dioxol-5-yl-4-pyridin-2-yl-1H-imidazol-2-yl)benzamide] results in increased expression of SCIN mRNA (PMID 27188386)
- [NOG protein co-treated with mercuric bromide co-treated with dorsomorphin co-treated with 4-(5-benzo(1,3)dioxol-5-yl-4-pyridin-2-yl-1H-imidazol-2-yl)benzamide] results in increased expression of SCN2A mRNA (PMID 27188386)
- [NOG protein co-treated with mercuric bromide co-treated with dorsomorphin co-treated with 4-(5-benzo(1,3)dioxol-5-yl-4-pyridin-2-yl-1H-imidazol-2-yl)benzamide] results in increased expression of SCNN1A mRNA (PMID 27188386)
- [NOG protein co-treated with mercuric bromide co-treated with dorsomorphin co-treated with 4-(5-benzo(1,3)dioxol-5-yl-4-pyridin-2-yl-1H-imidazol-2-yl)benzamide] results in increased expression of SELENOP mRNA (PMID 27188386)
- [NOG protein co-treated with mercuric bromide co-treated with dorsomorphin co-treated with 4-(5-benzo(1,3)dioxol-5-yl-4-pyridin-2-yl-1H-imidazol-2-yl)benzamide] results in increased expression of SEMA3C mRNA (PMID 27188386)
- [NOG protein co-treated with mercuric bromide co-treated with dorsomorphin co-treated with 4-(5-benzo(1,3)dioxol-5-yl-4-pyridin-2-yl-1H-imidazol-2-yl)benzamide] results in increased expression of SEMA3E mRNA (PMID 27188386)
- [NOG protein co-treated with mercuric bromide co-treated with dorsomorphin co-treated with 4-(5-benzo(1,3)dioxol-5-yl-4-pyridin-2-yl-1H-imidazol-2-yl)benzamide] results in increased expression of SERPINB9 mRNA (PMID 27188386)
- [NOG protein co-treated with mercuric bromide co-treated with dorsomorphin co-treated with 4-(5-benzo(1,3)dioxol-5-yl-4-pyridin-2-yl-1H-imidazol-2-yl)benzamide] results in increased expression of SERPINE1 mRNA (PMID 27188386)
- [NOG protein co-treated with mercuric bromide co-treated with dorsomorphin co-treated with 4-(5-benzo(1,3)dioxol-5-yl-4-pyridin-2-yl-1H-imidazol-2-yl)benzamide] results in increased expression of SERPINI1 mRNA (PMID 27188386)
- [NOG protein co-treated with mercuric bromide co-treated with dorsomorphin co-treated with 4-(5-benzo(1,3)dioxol-5-yl-4-pyridin-2-yl-1H-imidazol-2-yl)benzamide] results in increased expression of SESN1 mRNA (PMID 27188386)
- [NOG protein co-treated with mercuric bromide co-treated with dorsomorphin co-treated with 4-(5-benzo(1,3)dioxol-5-yl-4-pyridin-2-yl-1H-imidazol-2-yl)benzamide] results in increased expression of SESN2 mRNA (PMID 27188386)
- [NOG protein co-treated with mercuric bromide co-treated with dorsomorphin co-treated with 4-(5-benzo(1,3)dioxol-5-yl-4-pyridin-2-yl-1H-imidazol-2-yl)benzamide] results in increased expression of SFN mRNA (PMID 27188386)
- [NOG protein co-treated with mercuric bromide co-treated with dorsomorphin co-treated with 4-(5-benzo(1,3)dioxol-5-yl-4-pyridin-2-yl-1H-imidazol-2-yl)benzamide] results in increased expression of SFXN5 mRNA (PMID 27188386)
- [NOG protein co-treated with mercuric bromide co-treated with dorsomorphin co-treated with 4-(5-benzo(1,3)dioxol-5-yl-4-pyridin-2-yl-1H-imidazol-2-yl)benzamide] results in increased expression of SGK1 mRNA (PMID 27188386)
- [NOG protein co-treated with mercuric bromide co-treated with dorsomorphin co-treated with 4-(5-benzo(1,3)dioxol-5-yl-4-pyridin-2-yl-1H-imidazol-2-yl)benzamide] results in increased expression of SGK3 mRNA (PMID 27188386)
- [NOG protein co-treated with mercuric bromide co-treated with dorsomorphin co-treated with 4-(5-benzo(1,3)dioxol-5-yl-4-pyridin-2-yl-1H-imidazol-2-yl)benzamide] results in increased expression of SGPP2 mRNA (PMID 27188386)
- [NOG protein co-treated with mercuric bromide co-treated with dorsomorphin co-treated with 4-(5-benzo(1,3)dioxol-5-yl-4-pyridin-2-yl-1H-imidazol-2-yl)benzamide] results in increased expression of SH2D4A mRNA (PMID 27188386)
